# References for The Outer Membrane Beta-barrel Endoprotease, Omptin (Omptin) Family (TC 9.B.50)

Brannon, J.R., D.L. Burk, J.M. Leclerc, J.L. Thomassin, A. Portt, A.M. Berghuis, S. Gruenheid, and H. Le Moual. (2015). Inhibition of outer membrane proteases of the omptin family by aprotinin. Infect. Immun. 83: 2300-2311.
Brannon, J.R., J.L. Thomassin, S. Gruenheid, and H. Le Moual. (2015). Antimicrobial Peptide Conformation as a Structural Determinant of Omptin Protease Specificity. J. Bacteriol. 197: 3583-3591.
Haiko, J., M. Suomalainen, T. Ojala, K. Lähteenmäki, and T.K. Korhonen. (2009). Invited review: Breaking barriers--attack on innate immune defences by omptin surface proteases of enterobacterial pathogens. Innate Immun 15: 67-80.
Hritonenko, V. and C. Stathopoulos. (2007). Omptin proteins: an expanding family of outer membrane proteases in Gram-negative Enterobacteriaceae. Mol. Membr. Biol. 24: 395-406.
Korhonen, T.K., J. Haiko, L. Laakkonen, H.M. Järvinen, and B. Westerlund-Wikström. (2013). Fibrinolytic and coagulative activities of Yersinia pestis. Front Cell Infect Microbiol 3: 35.
Kukkonen, M. and T.K. Korhonen. (2004). The omptin family of enterobacterial surface proteases/adhesins: from housekeeping in Escherichia coli to systemic spread of Yersinia pestis. Int. J. Med. Microbiol. 294: 7-14.
Stathopoulos, C. (1998). Structural features, physiological roles, and biotechnological applications of the membrane proteases of the OmpT bacterial endopeptidase family: a micro-review. Membr Cell Biol 12: 1-8.
Suomalainen, M., J. Haiko, P. Ramu, L. Lobo, M. Kukkonen, B. Westerlund-Wikström, R. Virkola, K. Lähteenmäki, and T.K. Korhonen. (2007). Using every trick in the book: the Pla surface protease of Yersinia pestis. Adv Exp Med Biol 603: 268-278.
Yun, T.H. and J.H. Morrissey. (2009). Polyphosphate and omptins: novel bacterial procoagulant agents. J Cell Mol Med 13: 4146-4153.